Pathway figure: In silico model simulations of the choline - betaine pathway of the osmoadaptation mechanism
Paper: Genome-scale reconstruction of metabolic network for a halophilic extremophile, Chromohalobacter salexigens DSM 3043. Özlem Ates, et al. BMC Syst Biol. 2011;5:12-12. PMC3034673, F4

Caption: In silico model simulations of the choline - betaine pathway of the osmoadaptation mechanism. In C. salexigens, the osmoprotectant betaine is synthesized from its precursor choline in two steps. Whereas the first step from choline to betaine aldehyde is catalyzed either by membrane-bound choline dehydrogenase (EC 1.1.99.1, CsaI1514) or by a ferredoxin-dependent choline monooxygenase (EC 1.14.15.7, CsaI2455), betaine aldehyde dehydrogenase (EC 1.2.1.8, CsaI1515) is involved in the second, betaine aldehyde to betaine step. FBA simulations were performed with biomass as the objective function and 3 mmol/gDW/h glucose uptake rate and the computed metabolic flux values in mmol/gDW/h are shown on bar charts. Uptake of exogeneous choline was restricted to 0, 1.0, 1.2, 1.4, 1.6, 1.8 and 2 mmol/gDW/h.
